Pathway figure: C-Myc/Max signaling pathway
Paper: New insights into protein–protein interaction modulators in drug discovery and therapeutic advance. Hossam Nada, et al. Signal Transduct Target Ther. 2024;9(NA). PMC11621763, F4
Candidate Homo sapiens genes, from OCR of the figure and alias matching: FADD, MYC, MAX, BID, BAX

Caption: Schematic representation of the c-Myc/Max signaling pathway. The c-Myc oncogene encodes a transcription factor that heterodimerizes with Max to form a complex. This complex regulates the expression of a wide range of genes involved in cell proliferation, growth, apoptosis, and metabolism. Created by Biorender
